ITGA2B-ITGB3 complex

Organism: Homo sapiens

Subunits
Integrin alpha-IIb (ITGA2B, UniProt P08514). Integrin alpha-IIb/beta-3 is a receptor for fibronectin, fibrinogen, plasminogen, prothrombin, thrombospondin and vitronectin. It recognizes the sequence R-G-D in a wide array of ligands. It recognizes the sequence H-H-L-G-G-G-A-K-Q-A-G-D-V in fibrinogen gamma chain. Following activation integrin alpha- IIb/beta-3 brings about platelet/platelet interaction through binding of soluble fibrinogen. This step leads to rapid platelet aggregation which physically plugs ruptured endothelial cell surface
Integrin beta-3 (ITGB3, UniProt P05106)